EC 1.21.4.2: glycine reductase (BRENDA) (part 1 of 2)
Synonyms: glycine reductase, GrdA
BRENDA pathways: glycine metabolism; purine metabolism
MetaCyc pathways: glycine degradation (reductive Stickland reaction); purine nucleobases degradation I (anaerobic); reductive glycine pathway of autotrophic CO2 fixation

Protein in Peptoclostridium acidaminophilum: grdE (Q9R4G7) (DSM 5388T, growth on serine) [Wagner 1999]; studied in [Dietrichs 1992, Schraeder 1992, Kohlstock 2001, Schneeberger 1999]; three protein system consisting of proteins A,B, and C [Andreesen 2004]; protein B complex of glycine reductase has peroxidase activity using substrate dithiothreitol and hydroperoxide [Groebe 2007]
Reaction and mechanism in Peptoclostridium acidaminophilum: acetyl phosphate + NH3 + thioredoxin disulfide + H2O = glycine + phosphate + thioredoxin (mechanism) [Wagner 1999]; acetyl phosphate + NH3 + thioredoxin disulfide + H2O = glycine + phosphate + thioredoxin (cleavage mechanism for the pyruvoyl group dependent reductase starting from cysteine) [Wagner 1999]; acetyl phosphate + NH3 + thioredoxin disulfide + H2O = glycine + phosphate + thioredoxin (The reaction is observed only in the direction of glycine reduction. The enzyme consists of three protein components A, B and C. Protein B contains selenocysteine and a pyruvoyl group, and is responsible for glycine binding and ammonia release. Protein A, which also contains selenocysteine, is reduced by thioredoxin, and is needed to convert the carboxymethyl group into a ketene equivalent, in turn used by protein C to produce acetyl phosphate. Only protein B distinguishes this enzyme from EC 1.21.4.3 (sarcosine reductase) and EC 1.21.4.4 (betaine reductase)) [Wagner 1999, Dietrichs 1992, Schraeder 1992, Kohlstock 2001]; acetyl phosphate + NH3 + thioredoxin disulfide + H2O = glycine + phosphate + thioredoxin (the thioredoxin system is involved in the electron transport from reduced pyridine nucleotides to protein A, i.e. in the electron flow between protein of glycine decarboxylase and glycine reductase complex) [Dietrichs 1992]; acetyl phosphate + NH3 + thioredoxin disulfide + H2O = glycine + phosphate + thioredoxin (the protein C component catalyses the arsenate-dependent decomposition of acetyl phosphate) [Schraeder 1992]; acetyl phosphate + NH3 + thioredoxin disulfide + H2O = glycine + phosphate + thioredoxin (the 48000 Da subunit of protein component C catalyses the arsenate-dependent decomposition of actetyl phosphate, a possible role of the 57000 Da subunit of protein component C could be the involvement in the reductive dehydration which leads to the cleavage of the protein A-bound carboxymethyl-selenoether to ketene and oxidized protein A) [Schraeder 1992]; acetyl phosphate + NH3 + thioredoxin disulfide + H2O = glycine + phosphate + thioredoxin (GrdD of protein component C catalyses the arsenate-dependent decomposition of acetyl phosphate, whereas GrdC completely inactive) [Kohlstock 2001]; acetyl phosphate + NH3 + thioredoxin disulfide + H2O = glycine + phosphate + thioredoxin (Cys 359 of GrdD is the thiol responsible for the formation of the acetyl thioester during catalysis of arsenate-dependent hydrolysis of acetyl phosphate) [Kohlstock 2001]
Reaction and mechanism in Peptoclostridium acidaminophilum: acetyl phosphate + NH3 + thioredoxin disulfide + H2O = glycine + phosphate + thioredoxin (glycine pathway is used for acetate synthesis) [Schneeberger 1999]
Natural substrates and products in Peptoclostridium acidaminophilum: acetyl phosphate + NH3 + thioredoxin disulfide + H2O -> glycine + phosphate + thioredoxin [Wagner 1999, Dietrichs 1992, Schraeder 1992, Kohlstock 2001, Schneeberger 1999]; glycine + phosphate + thioredoxin -> acetyl phosphate + NH3 + thioredoxin disulfide + H2O (conservation of energy as acetyl phosphate) [Andreesen 2004]
Substrates and products in Peptoclostridium acidaminophilum: acetyl phosphate + NH3 + thioredoxin disulfide + H2O -> glycine + phosphate + thioredoxin (enzyme activity is NADPH-dependent but not dithioerythritol-dependent) [Dietrichs 1992]; Se-carboxymethyl selenprotein A is a substrate of protein C [Schraeder 1992]; glycine + phosphate + thioredoxin -> acetyl phosphate + NH3 + thioredoxin disulfide + H2O [Andreesen 2004]; dithiothreitol + cumene hydroperoxide -> ? (peroxidase activity of enzyme) [Groebe 2007]; the B protein complex, consisting of the selenocysteine-containing GrdB subunit and two subunits, which are derived from the GrdE proprotein, shows 1.7 U/mg peroxidase activity with DTT and cumene hydroperoxide as substrates, the protein exhibits DTT- as well as NADPH-dependent peroxidase activity, overview [Groebe 2007]
Metals and ions in Peptoclostridium acidaminophilum: Mg2+ (not absolutely required, but increases activity by about 20%, the highest enzyme activity in presence of 10 mM MgCl2) [Schraeder 1992]
Activators (+) in Peptoclostridium acidaminophilum: arsenate (absolutely required for protein C activity) [Schraeder 1992]; thiols (not absolutely required, but increases activity by about 20%, the highest enzyme activity in presence of 10 mM dithioerythritol) [Schraeder 1992]
Inhibitors (-) in Peptoclostridium acidaminophilum: antibodies raised against the thioredoxin reductase-like flavoprotein or thioredoxin inhibit to a high extent [Dietrichs 1992]; (NH4)2SO4 (70% loss of activity at 300 mM; inhibits the ability of protein component C to catalyse the arsenate-dependent decomposition of acetyl phosphate) [Schraeder 1992]; acetyl phosphate (inhibits protein C activity, although a substrate) [Schraeder 1992]; iodoacetate (the ability of protein component C to catalyse the arsenate-dependent decomposition of acetyl phosphate is inhibited, but protein C is protected from inactivation by treatment acetyl phosphate) [Kohlstock 2001]
KM in Peptoclostridium acidaminophilum: kinetics of the DTT-dependent peroxidase activity of the protein B complex [Groebe 2007]
Specific activity in Peptoclostridium acidaminophilum: 352 µmol/min/mg (substrate-specific selenoprotein B of enzyme) [Wagner 1999]; 51.3 µmol/min/mg (protein C of enzyme) [Schraeder 1992]; the protein B complex shows 1.7 U/mg peroxidase activity with DTT and cumene hydroperoxide as substrates [Groebe 2007]
Post-translational modification in Peptoclostridium acidaminophilum: glycoprotein (selenoprotein A is a glycoprotein) [Dietrichs 1992]
Variants in Peptoclostridium acidaminophilum: C359A (grdD of protein component C, mutant enzyme completely inactive, accessible to iodoacetate only under native conditions, suggesting that Cys359 of GrdD is the thiol responsible for the formation of the acetyl thioester during catalysis of arsenate-dependent hydrolysis of acetyl phosphate) [Kohlstock 2001]; C98S (grdD of protein component C, activity is unchanged, accessible to iodoacetate only after denaturation) [Kohlstock 2001]; C353 (mutation of potentially redox-active motif UxxCxxC, 44% of wild-type peroxidase activity) [Groebe 2007]; C356 (mutation of potentially redox-active motif UxxCxxC, 40% of wild-type peroxidase activity) [Groebe 2007]; mutation of potentially redox-active motif UxxCxxC results in still significant, but decreased peroxidase activity [Groebe 2007]; mutation of the potentially redox-active UxxCxxC motif in subunit GrdB of the B protein complex results in still signifiant, but decreased peroxidase activity, overview [Groebe 2007]; U350 (mutation of potentially redox-active motif UxxCxxC, 60% of wild-type peroxidase activity) [Groebe 2007]
Subunits in Peptoclostridium acidaminophilum: hexamer (selenoprotein B, alpha,beta,gamma, 2 * 22000 + 2 * 25000 + 2 * 47000) [Wagner 1999]; monomer (selenoprotein A, 1 * 18500, SDS-PAGE, the two selenoproteins exhibit very similar N-terminal amino acid sequences) [Dietrichs 1992]; octamer (protein C, alpha,beta, 4 * 57000 + 4 * 48000, SDS-PAGE) [Schraeder 1992]; three protein system consisting of protein A (17000 Da), protein B (47000 Da or 48000 Da, later processed into two proteins of 22000 and 25000 Da), and protein C (40000 or 54000 Da) [Andreesen 2004]; heterologous enzyme is protected from degradation by full-length GrdE or by GrdE domains [Groebe 2007]; the enzyme consists of three subunits A, B, and C. The protein B-complex consists of the selenocysteine-containing GrdB subunit, subunit B, and two subunits, which derive from the GrdE proprotein, one of which shows peroxidase activity and protects the sensitive selenoproteins in the organism [Groebe 2007]
Molecular weight in Peptoclostridium acidaminophilum: 22000 Da (selenoprotein B, alpha,beta,gamma, 2 * 22000 + 2 * 25000 + 2 * 47000) [Wagner 1999]; 25000 Da (selenoprotein B, alpha,beta,gamma, 2 * 22000 + 2 * 25000 + 2 * 47000) [Wagner 1999]; 47000 Da (selenoprotein B, alpha,beta,gamma, 2 * 22000 + 2 * 25000 + 2 * 47000) [Wagner 1999]; 18500 Da (selenoprotein A, 1 * 18500, SDS-PAGE, the two selenoproteins exhibit very similar N-terminal amino acid sequences) [Dietrichs 1992]; 48000 Da (protein C, alpha,beta, 4 * 57000 + 4 * 48000, SDS-PAGE) [Schraeder 1992]; 57000 Da (protein C, alpha,beta, 4 * 57000 + 4 * 48000, SDS-PAGE) [Schraeder 1992]; 420000 Da (protein component C, gel filtration) [Schraeder 1992]
pH optimum in Peptoclostridium acidaminophilum: 7.5 (of the arsenate dependent decomposition of acetyl phosphate, Tris/HCl buffer) [Schraeder 1992]; 10 (of the arsenate dependent decomposition of acetyl phosphate, piperazin buffer) [Schraeder 1992]; 7.5 (peroxidase activity assay at) [Groebe 2007]
Temperature optimum in Peptoclostridium acidaminophilum: 40 °C (of the arsenate dependent decomposition of acetyl phosphate) [Schraeder 1992]; 20-22 °C (peroxidase activity assay at) [Groebe 2007]
Storage in Peptoclostridium acidaminophilum: -20°C, no significant loss of activity during storage [Schraeder 1992]
Cloning in Peptoclostridium acidaminophilum: cloning and sequencing of a new gene region, encoding a proprotein for the beta and alpha subunits of selenoprotein B: grdE, selenoprotein A: grdA and selenium-containing gamma subunit of selenoprotein B: grdB [Wagner 1999]; cloning of two subunits of protein C: grdC1 and grdD1, expression in Escherichia coli [Kohlstock 2001]; expression of wild-type and mutant B protein complex components in Escherichia coli strain XL1-Blue [Groebe 2007]
Purification in Peptoclostridium acidaminophilum: of selenoprotein B of enzyme [Wagner 1999]; of selenoprotein component PA by 75Se incorporation [Dietrichs 1992]; of protein C of enzyme [Schraeder 1992]; of protein C of enzyme, recombinant enzyme [Kohlstock 2001]; copurification of recombinant GrdE with recombinant Strep-tagged GrdB, native DTT-dependent peroxidase activity 14fold by anion exchange and hydrophobic interaction chromatography, ammonium sulfate fractionation, and gel filtration [Groebe 2007]
Renaturation in Peptoclostridium acidaminophilum: denaturation with SDS and 2-mercaptoethanol for 15 min at 100°C does not lead to degradation of protein PA [Dietrichs 1992]

Protein in Acetoanaerobium sticklandii: grdA (P26971) (strain HF, DSM 519T from DSMZ) [Bednarski 2001]; studied in [Tanaka 1979, Sliwkowski 1988a, Sliwkowski 1988b, Stadtman 1989, Stadtman 1991, Kimura 1995, Arkowitz 1991]; three protein system consisting of proteins A,B, and C [Andreesen 2004]
Reaction and mechanism in Acetoanaerobium sticklandii: acetyl phosphate + NH3 + thioredoxin disulfide + H2O = glycine + phosphate + thioredoxin (mechanism) [Bednarski 2001, Tanaka 1979]; acetyl phosphate + NH3 + thioredoxin disulfide + H2O = glycine + phosphate + thioredoxin (cleavage mechanism for the pyruvoyl group dependent reductase starting from cysteine) [Bednarski 2001]; acetyl phosphate + NH3 + thioredoxin disulfide + H2O = glycine + phosphate + thioredoxin (The reaction is observed only in the direction of glycine reduction. The enzyme consists of three protein components A, B and C. Protein B contains selenocysteine and a pyruvoyl group, and is responsible for glycine binding and ammonia release. Protein A, which also contains selenocysteine, is reduced by thioredoxin, and is needed to convert the carboxymethyl group into a ketene equivalent, in turn used by protein C to produce acetyl phosphate. Only protein B distinguishes this enzyme from EC 1.21.4.3 (sarcosine reductase) and EC 1.21.4.4 (betaine reductase)) [Bednarski 2001, Tanaka 1979, Stadtman 1991, Arkowitz 1991]; acetyl phosphate + NH3 + thioredoxin disulfide + H2O = glycine + phosphate + thioredoxin (a selenium-containing protein, selenoprotein, is essential component of the enzyme) [Sliwkowski 1988a, Sliwkowski 1988b]; acetyl phosphate + NH3 + thioredoxin disulfide + H2O = glycine + phosphate + thioredoxin (the protein C component catalyses the arsenate-dependent decomposition of acetyl phosphate) [Stadtman 1989, Stadtman 1991]; acetyl phosphate + NH3 + thioredoxin disulfide + H2O = glycine + phosphate + thioredoxin (the protein component C serves as the acetyl group acceptor in the overall reaction) [Stadtman 1989]; acetyl phosphate + NH3 + thioredoxin disulfide + H2O = glycine + phosphate + thioredoxin (mechanism, thiols are present in protein C that is acetylated during reaction) [Arkowitz 1991]
Natural substrates and products in Acetoanaerobium sticklandii: acetyl phosphate + NH3 + thioredoxin disulfide + H2O -> glycine + phosphate + thioredoxin [Bednarski 2001, Tanaka 1979, Sliwkowski 1988a, Sliwkowski 1988b, Stadtman 1989, Stadtman 1991, Kimura 1995, Arkowitz 1991]; glycine + phosphate + thioredoxin -> acetyl phosphate + NH3 + thioredoxin disulfide + H2O (conservation of energy as acetyl phosphate) [Andreesen 2004]
Substrates and products in Acetoanaerobium sticklandii: acetyl phosphate + NH3 + thioredoxin disulfide + H2O -> glycine + phosphate + thioredoxin (reduction of glycine action is coupled with formation of ATP from ADP) [Tanaka 1979, Sliwkowski 1988b, Stadtman 1989]; Se-carboxymethyl selenprotein A is a substrate of protein C [Stadtman 1991]; glycine + phosphate + thioredoxin -> acetyl phosphate + NH3 + thioredoxin disulfide + H2O [Andreesen 2004]
Metals and ions in Acetoanaerobium sticklandii: Mg2+ (required for decomposition of acetyl phosphate by protein C) [Stadtman 1989]
Activators (+) in Acetoanaerobium sticklandii: (NH4)2SO4 [Tanaka 1979]; arsenate (absolutely required for protein C activity) [Stadtman 1989, Stadtman 1991]; thiols (such as dithiothreitol required for decomposition of acetyl phosphate by protein C) [Stadtman 1989]
Inhibitors (-) in Acetoanaerobium sticklandii: KBH4 (inactivates protein B, very little effect on fraction C) [Tanaka 1979]; LiCl [Tanaka 1979]; no effect: CaCl2, CoCl2, MnCl2 [Tanaka 1979]; NaCl [Tanaka 1979]; NH2OH (inhibits protein B and fraction C) [Tanaka 1979]; NH4Cl [Tanaka 1979]; Zn(COOH)2 [Tanaka 1979]; ZnCl2 [Tanaka 1979]; inactivation of selenoprotein A from Clostridium purinolyticum by sheep antibodies elicited to selenoprotein A from Clostridium stricklandii [Sliwkowski 1988a]; (NH4)2SO4 (inhibits the ability of protein component C to catalyse the arsenate-dependent decomposition of acetyl phosphate) [Stadtman 1991]; Bromoacetate (75Se-labeled protein A preparation is inactivated at pH 6, 25°C, for 10 min in presence of 10 mM bromoacetate by about 25%) [Stadtman 1991]; iodoacetate (the ability of protein component C to catalyse the arsenate-dependent decomposition of acetyl phosphate is inhibited, but protein C is protected from inactivation by treatment acetyl phosphate) [Stadtman 1991]; KCl (the ability of protein component C to catalyse the arsenate-dependent decomposition of acetyl phosphate is inhibited) [Stadtman 1991]
Specific activity in Acetoanaerobium sticklandii: 5.5 µmol/min/mg (protein B of enzyme) [Tanaka 1979]
Post-translational modification in Acetoanaerobium sticklandii: no glycoprotein (selenoprotein A component of enzyme is not a glycoprotein) [Kimura 1995]
Variants in Acetoanaerobium sticklandii: C242A (no cleavage on the N-terminal side of a cysteine) [Bednarski 2001]; C242S (cleavage on the N-terminal side of a cysteine under similar conditions with more extended half-times than wild-type enzyme) [Bednarski 2001]; C242T (cleavage on the N-terminal side of a cysteine under similar conditions with more extended half-times than wild-type enzyme) [Bednarski 2001]
Subunits in Acetoanaerobium sticklandii: dimer (selenoprotein B, alpha,beta, 1 * 21162 + 1 * 26295, mass spectroscopy, amino acid sequence) [Bednarski 2001]; monomer (selenoprotein A, 1 * 17022, mass spectroscopy) [Sliwkowski 1988a, Kimura 1995]; monomer (selenoprotein A, 1* 25000 Da, but the two selenoproteins differ in amino acid sequence) [Sliwkowski 1988a]; monomer (1 * 17011 calculated from amino acid sequence) [Kimura 1995]; three protein system consisting of protein A (17000 Da), protein B (47000 Da or 48000 Da, later processed into two proteins of 22000 and 25000 Da), and protein C (40000 or 54000 Da) [Andreesen 2004]; multimer (protein C, x * 40000 + x * 54000) [Andreesen 2004]
Molecular weight in Acetoanaerobium sticklandii: 21162 Da (selenoprotein B, alpha,beta, 1 * 21162 + 1 * 26295, mass spectroscopy, amino acid sequence) [Bednarski 2001]; 26295 Da (selenoprotein B, alpha,beta, 1 * 21162 + 1 * 26295, mass spectroscopy, amino acid sequence) [Bednarski 2001]; 17022 Da (selenoprotein A, 1 * 17022, mass spectroscopy) [Sliwkowski 1988a, Kimura 1995]; molecular mass is depending on the salt concentration present [Stadtman 1989]; 17011 Da (1 * 17011 calculated from amino acid sequence) [Kimura 1995]; 40000 Da (protein C, x * 40000 + x * 54000) [Andreesen 2004]; 54000 Da (protein C, x * 40000 + x * 54000) [Andreesen 2004]; 200000-240000 Da (protein C, gel filtration) [Andreesen 2004]
pH optimum in Acetoanaerobium sticklandii: pI of protein component C: 5.7 [Stadtman 1991]
Thermal stability in Acetoanaerobium sticklandii: 62-64 °C (protein C inactivated) [Stadtman 1989]; 47 °C (30% loss of activity of protein C after heating for 10 min, at pH 7.0, in the presence of EDTA, with and without Mg2+) [Stadtman 1991]; 68 °C (80% loss of activity of protein C after heating for 10 min, at pH 7.0, in the presence of EDTA, with and without Mg2+) [Stadtman 1991]
Stability in Acetoanaerobium sticklandii: the ability of protein component C to catalyse the arsenate-dependent decomposition of acetyl phosphate is inhibited by alkylation selenoprotein A alkylated at pH 6 with bromoacetate is active as a component of the enzyme complex [Stadtman 1989, Stadtman 1991]
Cloning in Acetoanaerobium sticklandii: of the pyruvoyl group-forming proproteins grdE, expression in Escherichia coli [Bednarski 2001]
Purification in Acetoanaerobium sticklandii: of pyruvoyl group-forming protein grdE [Bednarski 2001]; of selenoprotein A of enzyme [Sliwkowski 1988b]; of protein C of enzyme [Stadtman 1989, Stadtman 1991]

Protein in Treponema denticola: studied in [Rother 2001]; three protein system consisting of proteins A,B, and C [Andreesen 2004]
Natural substrates and products in Treponema denticola: acetyl phosphate + NH3 + thioredoxin disulfide + H2O -> glycine + phosphate + thioredoxin [Rother 2001]; glycine + phosphate + thioredoxin -> acetyl phosphate + NH3 + thioredoxin disulfide + H2O (conservation of energy as acetyl phosphate) [Andreesen 2004]
Substrates and products in Treponema denticola: glycine + phosphate + thioredoxin -> acetyl phosphate + NH3 + thioredoxin disulfide + H2O [Andreesen 2004]
Source tissue in Treponema denticola: culture condition:selenium-grown cell (evidence for presence of a clostridial-type enzyme) [Rother 2001]
Subunits in Treponema denticola: monomer (selenoprotein B, 1 * 45000, SDS-PAGE) [Rother 2001]; monomer (selenoprotein A, 1 * 18000) [Rother 2001]; three protein system consisting of protein A (17000 Da), protein B (47000 Da or 48000 Da, later processed into two proteins of 22000 and 25000 Da), and protein C (40000 or 54000 Da) [Andreesen 2004]; multimer (protein C, x * 40000 + x * 54000) [Andreesen 2004]
Molecular weight in Treponema denticola: 18000 Da (selenoprotein A, 1 * 18000) [Rother 2001]; 45000 Da (selenoprotein B, 1 * 45000, SDS-PAGE) [Rother 2001]; 40000 Da (protein C, x * 40000 + x * 54000) [Andreesen 2004]; 54000 Da (protein C, x * 40000 + x * 54000) [Andreesen 2004]; 200000-240000 Da (protein C, gel filtration) [Andreesen 2004]

Protein in Peptoclostridium litorale: studied in [Dietrichs 1992, Kreimer 1995]
Reaction and mechanism in Peptoclostridium litorale: acetyl phosphate + NH3 + thioredoxin disulfide + H2O = glycine + phosphate + thioredoxin (The reaction is observed only in the direction of glycine reduction. The enzyme consists of three protein components A, B and C. Protein B contains selenocysteine and a pyruvoyl group, and is responsible for glycine binding and ammonia release. Protein A, which also contains selenocysteine, is reduced by thioredoxin, and is needed to convert the carboxymethyl group into a ketene equivalent, in turn used by protein C to produce acetyl phosphate. Only protein B distinguishes this enzyme from EC 1.21.4.3 (sarcosine reductase) and EC 1.21.4.4 (betaine reductase)) [Dietrichs 1992]
Natural substrates and products in Peptoclostridium litorale: acetyl phosphate + NH3 + thioredoxin disulfide + H2O -> glycine + phosphate + thioredoxin [Dietrichs 1992, Kreimer 1995]
Post-translational modification in Peptoclostridium litorale: glycoprotein (selenoprotein A is a glycoprotein) [Dietrichs 1992]
Subunits in Peptoclostridium litorale: monomer (selenoprotein A, 1 * 18500, SDS-PAGE, the two selenoproteins exhibit very similar N-terminal amino acid sequences) [Dietrichs 1992]; monomer (selenoprotein A, 1 * 16700, amino acid sequence) [Kreimer 1995]; monomer (selenoprotein B, 1 * 47000, amino acid sequence) [Kreimer 1995]
Molecular weight in Peptoclostridium litorale: 18500 Da (selenoprotein A, 1 * 18500, SDS-PAGE, the two selenoproteins exhibit very similar N-terminal amino acid sequences) [Dietrichs 1992]; 16700 Da (selenoprotein A, 1 * 16700, amino acid sequence) [Kreimer 1995]; 47000 Da (selenoprotein B, 1 * 47000, amino acid sequence) [Kreimer 1995]
Cloning in Peptoclostridium litorale: cloning of selenocystein-containing protein A: grdA and substrate-specific selenoprotein B: grdB [Kreimer 1995]
Purification in Peptoclostridium litorale: of selenoprotein component PA by 75Se incorporation [Dietrichs 1992]

Protein in Gottschalkia purinilytica: ATCC 33906 [Sliwkowski 1988a]; studied in [Garcia 1991]
Reaction and mechanism in Gottschalkia purinilytica: acetyl phosphate + NH3 + thioredoxin disulfide + H2O = glycine + phosphate + thioredoxin (a selenium-containing protein, selenoprotein, is essential component of the enzyme) [Sliwkowski 1988a]; acetyl phosphate + NH3 + thioredoxin disulfide + H2O = glycine + phosphate + thioredoxin (The reaction is observed only in the direction of glycine reduction. The enzyme consists of three protein components A, B and C. Protein B contains selenocysteine and a pyruvoyl group, and is responsible for glycine binding and ammonia release. Protein A, which also contains selenocysteine, is reduced by thioredoxin, and is needed to convert the carboxymethyl group into a ketene equivalent, in turn used by protein C to produce acetyl phosphate. Only protein B distinguishes this enzyme from EC 1.21.4.3 (sarcosine reductase) and EC 1.21.4.4 (betaine reductase)) [Garcia 1991]
Natural substrates and products in Gottschalkia purinilytica: acetyl phosphate + NH3 + thioredoxin disulfide + H2O -> glycine + phosphate + thioredoxin [Sliwkowski 1988a, Garcia 1991]
Inhibitors (-) in Gottschalkia purinilytica: inactivation of selenoprotein A from Clostridium purinolyticum by sheep antibodies elicited to selenoprotein A from Clostridium stricklandii [Sliwkowski 1988a]
Subunits in Gottschalkia purinilytica: monomer (selenoprotein A, 1* 25000 Da, but the two selenoproteins differ in amino acid sequence) [Sliwkowski 1988a]
Cloning in Gottschalkia purinilytica: grdA [Garcia 1991]

Protein in Tissierella creatinophila: three protein system consisting of proteins A,B, and C [Andreesen 2004]
Natural substrates and products in Tissierella creatinophila: glycine + phosphate + thioredoxin -> acetyl phosphate + NH3 + thioredoxin disulfide + H2O (conservation of energy as acetyl phosphate) [Andreesen 2004]
Substrates and products in Tissierella creatinophila: glycine + phosphate + thioredoxin -> acetyl phosphate + NH3 + thioredoxin disulfide + H2O [Andreesen 2004]
Subunits in Tissierella creatinophila: three protein system consisting of protein A (17000 Da), protein B (47000 Da or 48000 Da, later processed into two proteins of 22000 and 25000 Da), and protein C (40000 or 54000 Da) [Andreesen 2004]; multimer (protein C, x * 40000 + x * 54000) [Andreesen 2004]
Molecular weight in Tissierella creatinophila: 40000 Da (protein C, x * 40000 + x * 54000) [Andreesen 2004]; 54000 Da (protein C, x * 40000 + x * 54000) [Andreesen 2004]; 200000-240000 Da (protein C, gel filtration) [Andreesen 2004]

Protein in Clostridioides difficile: expression induced by presence of glycine. Growth depends on ATP generation due to coupled fermentation of corresponding Stickland amino acid pairs in otherwise limiting basal medium. Enzyme and D-proline reductase are the key selenoenzymes induced by presence of Stickland amino acid pairs [Jackson 2006]; grdA (Q185M6) (selenium-containing subunit GrdA) [Bouillaut 2013]
Function in Clostridioides difficile: physiological function (growth rate of a subunit GrdA gene deletion strains is similar to that of the wild-type. Intracellular proline concentrations depend on the activity of proline reductase but not on the activity of glycine reductase. Subunit grdE levels in in a subunit GrdA mutant are 10fold higher than in wild-type cells and12fold more abundant in glycine-supplemented medium. Induction of grdE expression in the presence of glycine is notably higher in the grdA mutant than in the wild-type strain) [Bouillaut 2013]
Expression in Clostridioides difficile: up-regulated (presence of proline inhibits transcription of the grd operon encoding glycine reductase. Protein PrdR negatively regulates transcription of the glycine reductase-encoding genes in the presence of proline) [Bouillaut 2013]
Names used in Clostridioides difficile: GrdA [Bouillaut 2013]

Protein in Acetoanaerobium sticklandii DSM 519: grdA (P26971) (strain HF, DSM 519T from DSMZ) [Bednarski 2001]
Natural substrates and products in Acetoanaerobium sticklandii DSM 519: acetyl phosphate + NH3 + thioredoxin disulfide + H2O -> glycine + phosphate + thioredoxin [Bednarski 2001]

References:
[Bednarski 2001] Bednarski, B.; Andreesen, J.R.; Pich, A. In vitro processing of the proproteins GrdE of protein B of glycine reductase and PrdA of D-proline reductase from Clostridium sticklandii: formation of a pyruvoyl group from a cysteine residue (2001), Eur. J. Biochem., 268, 3538-3544.
[Wagner 1999] Wagner, M.; Sonntag, D.; Grimm, R.; Pich, A.; Eckerskorn, C.; Söhling, B.; Andreesen, J.R. Substrate-specific selenoprotein B of glycine reductase from Eubacterium acidaminophilum (1999), Eur. J. Biochem., 260, 38-49.
[Tanaka 1979] Tanaka, H.; Stadtman, T.C. Selenium-dependent clostridial glycine reductase. Purification and characterization of the two membrane-associated protein components (1979), J. Biol. Chem., 254, 447-452.
[Sliwkowski 1988a] Sliwkowski, M.X.; Stadtman, T.C. Selenium-dependent glycine reductase: differences in physicochemical properties and biological activities of selenoprotein A components isolated from Clostridium sticklandii and Clostridium purinolyticum (1988), Biofactors, 1, 293-296.
[Sliwkowski 1988b] Sliwkowski, M.X.; Stadtman, T.C. Selenoprotein A of the clostridial glycine reductase complex: purification and amino acid sequence of the selenocysteine-containing peptide (1988), Proc. Natl. Acad. Sci. USA, 85, 368-371.
[Stadtman 1989] Stadtman, T.C. Clostridial glycine reductase: protein C, the acetyl group acceptor, catalyzes the arsenate-dependent decomposition of acetyl phosphate (1989), Proc. Natl. Acad. Sci. USA, 86, 7853-7856.
[Garcia 1991] Garcia, G.E.; Stadtman, T.C. Selenoprotein A component of the glycine reductase complex from Clostridium purinolyticum: nucleotide sequence of the gene shows that selenocysteine is encoded by UGA (1991), J. Bacteriol., 173, 2093-2098.
[Stadtman 1991] Stadtman, T.C.; Davis, J.N. Glycine reductase protein C. Properties and characterization of its role in the reductive cleavage of Se-carboxymethyl-selenoprotein A (1991), J. Biol. Chem., 266, 22147-22153.
[Kimura 1995] Kimura, Y.; Stadtman, T.C. Glycine reductase selenoprotein A is not a glycoprotein: the positive periodic acid-Schiff reagent test is the result of peptide bond cleavage and carbonyl group generation (1995), Proc. Natl. Acad. Sci. USA, 92, 2189-2193.
[Dietrichs 1992] Dietrichs, D.; Meyer, M.; Rieth, M.; Andreesen, J.R. Interaction of selenoprotein PA and the thioredoxin system, components of the NADPH-dependent reduction of glycine in Eubacterium acidaminophilum and Clostridium litorale. [Erratum to document cited in CA116(1):2789b] (1992), J. Bacteriol., 173, 5983-5991.
[Schraeder 1992] Schraeder, T.; Andreesen, J.R. Purification and characterization of protein PC, a component of glycine reductase from Eubacterium acidaminophilum (1992), Eur. J. Biochem., 206, 79-85.
[Kohlstock 2001] Kohlstock, U.M.; Rucknagel, K.P.; Reuter, M.; Schierhorn, A.; Andreesen, J.R.; Sohling, B. Cys359 of GrdD is the active-site thiol that catalyses the final step of acetyl phosphate formation by glycine reductase from Eubacterium acidaminophilum (2001), Eur. J. Biochem., 268, 6417-6425.
[Kreimer 1995] Kreimer, S.; Andreesen, J.R. Glycine reductase of Clostridium littorale. Cloning, sequencing, and molecular analysis of the grdAB operon that contains two in-frame TGA codons for selenium incorporation (1995), Eur. J. Biochem., 234, 192-199.
[Schneeberger 1999] Schneeberger, A.; Frings, J.; Schink, B. Net synthesis of acetate from CO2 by Eubacterium acidaminophilum through the glycine reductase pathway (1999), FEMS Microbiol. Lett., 177, 1-6.
[Arkowitz 1991] Arkowitz, R.A.; Abeles, R.H. Mechanism of action of clostridial glycine reductase: isolation and characterization of a covalent acetyl enzyme intermediate (1991), Biochemistry, 30, 4090-4097.
[Rother 2001] Rother, M.; Bock, A.; Wyss, C. Selenium-dependent growth of Treponema denticola: evidence for a clostridial-type glycine reductase (2001), Arch. Microbiol., 177, 113-116.
[Andreesen 2004] Andreesen, J.R. Glycine reductase mechanism (2004), Curr. Opin. Chem. Biol., 8, 454-461.
[Groebe 2007] Groebe, T.; Reuter, M.; Gursinsky, T.; Soehling, B.; Andreesen, J.R. Peroxidase activity of selenoprotein GrdB of glycine reductase and stabilisation of its integrity by components of proprotein GrdE from Eubacterium acidaminophilum (2007), Arch. Microbiol., 187, 29-43.
[Jackson 2006] Jackson, S.; Calos, M.; Myers, A.; Self, W.T. Analysis of proline reduction in the nosocomial pathogen Clostridium difficile (2006), J. Bacteriol., 188, 8487-8495.
[Bouillaut 2013] Bouillaut, L.; Self, W.T.; Sonenshein, A.L. Proline-dependent regulation of Clostridium difficile Stickland metabolism (2013), J. Bacteriol., 195, 844-854.